ITGA6
Organism: Homo sapiens

Complexes listed under this subunit:
- Mss4-Itga7 complex: ITGA6, ITGA3, RABIF, ITGA7 [Compleat; PMID 17172637]
- ITGA6-ITGB4-CD9 complex: ITGB4, CD9, ITGA6 [CORUM, Compleat; PMID 10711425]
- ITGA6-ITGB4-LAMA5 complex: LAMA5, ITGB4, ITGA6 [CORUM, Compleat; PMID 7556090]
- ITGA6-ITGB4-CD151 complex: ITGB4, ITGA6, CD151 [CORUM, Compleat; PMID 10811835]
- A6/b4 integrin: ITGB4, ITGA6 [CORUM, CellChatDB, CellPhoneDB, Cellinker, Compleat, ComplexPortal, SIGNOR; PMID 19693543, 14755292, 12297042, 2649503]